TFIIIC containing-TOP1-SUB1 complex

Organism: Homo sapiens

Subunits:
General transcription factor 3C polypeptide 1 (GTF3C1, UniProt Q12789). Required for RNA polymerase III-mediated transcription. Component of TFIIIC that initiates transcription complex assembly on tRNA and is required for transcription of 5S rRNA and other stable nuclear and cytoplasmic RNAs. Binds to the box B promoter element.
General transcription factor 3C polypeptide 2 (GTF3C2, UniProt Q8WUA4). Required for RNA polymerase III-mediated transcription. Component of TFIIIC that initiates transcription complex assembly on tRNA and is required for transcription of 5S rRNA and other stable nuclear and cytoplasmic RNAs. May play a direct role in stabilizing interactions of TFIIIC2 with TFIIIC1.
General transcription factor 3C polypeptide 3 (GTF3C3, UniProt Q9Y5Q9). Involved in RNA polymerase III-mediated transcription. Integral, tightly associated component of the DNA-binding TFIIIC2 subcomplex that directly binds tRNA and virus-associated RNA promoters.
General transcription factor 3C polypeptide 4 (GTF3C4, UniProt Q9UKN8), EC 2.3.1.48. Essential for RNA polymerase III to make a number of small nuclear and cytoplasmic RNAs, including 5S RNA, tRNA, and adenovirus-associated (VA) RNA of both cellular and viral origin. Has histone acetyltransferase activity (HAT) with unique specificity for free and nucleosomal H3. May cooperate with GTF3C5 in facilitating the recruitment of TFIIIB and RNA polymerase through direct interactions with BRF1, POLR3C and POLR3F. May be localized close to the A box.
General transcription factor 3C polypeptide 5 (GTF3C5, UniProt Q9Y5Q8). Involved in RNA polymerase III-mediated transcription. Integral, tightly associated component of the DNA-binding TFIIIC2 subcomplex that directly binds tRNA and virus-associated RNA promoters.
Activated RNA polymerase II transcriptional coactivator p15 (SUB1, UniProt P53999). General coactivator that functions cooperatively with TAFs and mediates functional interactions between upstream activators and the general transcriptional machinery. May be involved in stabilizing the multiprotein transcription complex. Binds single-stranded DNA. Also binds, in vitro, non-specifically to double-stranded DNA (ds DNA).
DNA topoisomerase 1 (TOP1, UniProt P11387), EC 5.99.1.2